Reaction: (11Z, 13E)-icosa-11,13-dienoate (MNXM30428) + NADPH (MNXM738702) = NADP(+) (MNXM5) + dehydroabietadienal (MNXM734770) + H2O (WATER)
Not balanced or not checked.
Compounds:
- (11Z, 13E)-icosa-11,13-dienoate (MNXM30428; metacycM:CPD-9843), C20H35O2, charge -1, SMILES CCCCCC/C=C/C=C\CCCCCCCCCC(=O)[O-]
- NADPH (MNXM738702; chebi:57783), C21H26N7O17P3, charge -4, SMILES NC(=O)C1=CN([C@@H]2O[C@H](COP(=O)([O-])OP(=O)([O-])OC[C@H]3O[C@@H](N4C=NC5=C4N=CN=C5N)[C@H](OP(=O)([O-])[O-])[C@@H]3O)[C@@H](O)[C@H]2O)C=CC1
- NADP(+) (MNXM5; chebi:58349), C21H25N7O17P3, charge -3, SMILES NC(=O)C1=CC=C[N+]([C@@H]2O[C@H](COP(=O)([O-])OP(=O)([O-])OC[C@H]3O[C@@H](N4C=NC5=C4N=CN=C5N)[C@H](OP(=O)([O-])[O-])[C@@H]3O)[C@@H](O)[C@H]2O)=C1
- dehydroabietadienal (MNXM734770; metacycM:CPD-8724), C20H28O, charge 0, SMILES CC(C)C1=CC=C2C(=C1)CCC1[C@](C)(C=O)CCC[C@]21C
- H2O (WATER; mnx:WATER), H2O, charge 0, SMILES [H]O[H]

The same reaction in each source database:
- ModelSEED: H2O + NADP + 6 H+ + dehydroabietadienal = NADPH + (11Z,13E)-eicosadienoate

Names: aldehyde dehydrogenase [NAD(P)+]; ALDEHYDE-DEHYDROGENASE-NADORNOP+-RXN.c.metaexp.CPD-8724_CPD-9843_NADP_NADPH; ALDH; aldehyde:NAD(P)+ oxidoreductase; aldehyde dehydrogenase [NAD(P)(+)]
EC numbers: 1.2.1.5 (aldehyde dehydrogenase [NAD(P)(+)])
Source identifiers: ModelSEED rxn36629
MetaNetX MNXR181939
